# Globoside NOR2

SwissLipids class SLM:000758297.
Synonyms: alpha-D-galactosyl-(1->4)-N-acetyl-beta-D-galactosaminyl-(1->3)-alpha-D-galactosyl-(1->4)-N-acetyl-beta-D-galactosaminyl-(1->3)-alpha-D-galactosyl-(1->4)-beta-D-galactosyl-(1->4)-beta-D-glucosyl-(1<->1')-ceramide
Parent class: Globoside
Formula: C50H83N3O38R2
SMILES: [C@H]([C@@H](*)O)(NC(=O)*)CO[C@@H]1O[C@@H]([C@@H](O[C@@H]2O[C@@H]([C@H](O[C@@H]3[C@@H]([C@@H](O[C@H]4[C@@H]([C@H]([C@@H](O[C@@H]5[C@@H]([C@@H](O[C@H]6[C@@H]([C@H]([C@@H](O)[C@H](O6)CO)O[C@@H]7[C@@H]([C@@H](O)[C@H]([C@@H](CO)O7)O)O)NC(C)=O)[C@H]([C@@H](CO)O5)O)O)[C@H](O4)CO)O)NC(C)=O)[C@H]([C@@H](CO)O3)O)O)[C@@H]([C@H]2O)O)CO)[C@@H]([C@H]1O)O)CO
ChEBI: CHEBI:140619
Subclasses: Globoside NOR2 (d18:0); Globoside NOR2 (d18:1(4E)); Globoside NOR2 (t18:0)